EC 2.1.1.195: cobalt-precorrin-5B (C(1))-methyltransferase

Reaction catalysed:
- Co-precorrin-5B + S-adenosyl-L-methionine = Co-precorrin-6A + S-adenosyl-L-homocysteine
Other names: cobalt-precorrin-6A synthase
Comments:
- This enzyme catalyzes the C-1 methylation of cobalt-precorrin-5B in the anaerobic (early cobalt insertion) pathway of adenosylcobalamin biosynthesis.
- See EC 2.1.1.152 for the C-1 methyltransferase that participates in the aerobic cobalamin biosynthesis pathway.
Class: Transferases (EC 2.-.-.-) > Transferring one-carbon groups (EC 2.1.-.-) > Methyltransferases (EC 2.1.1.-)
Rhea reactions: Co-precorrin-5B + S-adenosyl-L-methionine = Co-precorrin-6A + S-adenosyl-L-homocysteine (RHEA:26285)
Pathways recorded on its proteins:
- Cofactor biosynthesis; adenosylcobalamin biosynthesis; cob(II)yrinate a,c-diamide from sirohydrochlorin (anaerobic route) (182)

Swiss-Prot proteins (182 in 182 organisms):
- Agrobacterium fabrum (strain C58 / ATCC 33970) (Agrobacterium tumefaciens (strain C58)): cbiD (Q8UBQ6)
- Alkaliphilus metalliredigens (strain QYMF): cbiD (A6TJE5)
- Alkaliphilus oremlandii (strain OhILAs) (Clostridium oremlandii (strain OhILAs)): cbiD (A8MG25)
- Archaeoglobus fulgidus (strain ATCC 49558 / DSM 4304 / JCM 9628 / NBRC 100126 / VC-16): cbiD (O29535)
- Bradyrhizobium sp. (strain BTAi1 / ATCC BAA-1182): cbiD (A5EGH4)
- Brucella abortus (strain 2308): cbiD (Q2YQL5)
- Brucella abortus (strain S19): cbiD (B2S6D5)
- Brucella abortus biovar 1 (strain 9-941): cbiD (Q57CK0)
- Brucella anthropi (strain ATCC 49188 / DSM 6882 / CCUG 24695 / JCM 21032 / LMG 3331 / NBRC 15819 / NCTC 12168 / Alc 37) (Ochrobactrum anthropi): cbiD (A6X049)
- Brucella canis (strain ATCC 23365 / NCTC 10854 / RM-666): cbiD (A9M5W0)
- Brucella melitensis biotype 1 (strain ATCC 23456 / CCUG 17765 / NCTC 10094 / 16M): cbiD (Q8YHU3)
- Brucella melitensis biotype 2 (strain ATCC 23457): cbiD (C0RJR0)
- Brucella ovis (strain ATCC 25840 / 63/290 / NCTC 10512): cbiD (A5VR64)
- Brucella suis biovar 1 (strain 1330): cbiD (Q8G018)
- Burkholderia ambifaria (strain MC40-6): cbiD (B1YQE3)
- Burkholderia cenocepacia (strain ATCC BAA-245 / DSM 16553 / LMG 16656 / NCTC 13227 / J2315 / CF5610) (Burkholderia cepacia (strain J2315)): cbiD (B4E9C7)
- Burkholderia cenocepacia (strain HI2424): cbiD (A0K7F1)
- Burkholderia lata (strain ATCC 17760 / DSM 23089 / LMG 22485 / NCIMB 9086 / R18194 / 383): cbiD (Q39GJ4)
- Burkholderia mallei (strain ATCC 23344): cbiD (Q62KC5)
- Burkholderia multivorans (strain ATCC 17616 / 249): cbiD (A9AHY0)
- Burkholderia orbicola (strain AU 1054): cbiD (Q1BWA2)
- Burkholderia orbicola (strain MC0-3): cbiD (B1K168)
- Burkholderia pseudomallei (strain K96243): cbiD (Q63U59)
- Burkholderia thailandensis (strain ATCC 700388 / DSM 13276 / CCUG 48851 / CIP 106301 / E264): cbiD (Q2SVY2)
- Burkholderia vietnamiensis (strain G4 / LMG 22486) (Burkholderia cepacia (strain R1808)): cbiD (A4JEB6)
- Chromobacterium violaceum (strain ATCC 12472 / DSM 30191 / JCM 1249 / CCUG 213 / NBRC 12614 / NCIMB 9131 / NCTC 9757 / MK): cbiD (Q7NXR0)
- Citrifermentans bemidjiense (strain ATCC BAA-1014 / DSM 16622 / JCM 12645 / Bem) (Geobacter bemidjiensis): cbiD (B5EC81)
- Citrobacter koseri (strain ATCC BAA-895 / CDC 4225-83 / SGSC4696): cbiD (A8AEP5)
- Clostridioides difficile (strain 630) (Peptoclostridium difficile): cbiD (Q180S8)
- Clostridium acetobutylicum (strain ATCC 824 / DSM 792 / JCM 1419 / IAM 19013 / LMG 5710 / NBRC 13948 / NRRL B-527 / VKM B-1787 / 2291 / W): cbiD (Q97JA9)
- Clostridium beijerinckii (strain ATCC 51743 / NCIMB 8052) (Clostridium acetobutylicum): cbiD (A6LVU2)
- Clostridium botulinum (strain 657 / Type Ba4): cbiD (C3L308)
- Clostridium botulinum (strain ATCC 19397 / Type A): cbiD (A7FSI4)
- Clostridium botulinum (strain Alaska E43 / Type E3): cbiD (B2UXF7)
- Clostridium botulinum (strain Eklund 17B / Type B): cbiD (B2TPG6)
- Clostridium botulinum (strain Hall / ATCC 3502 / NCTC 13319 / Type A): cbiD (A5I0C8)
- Clostridium botulinum (strain Kyoto / Type A2): cbiD (C1FVD5)
- Clostridium botulinum (strain Langeland / NCTC 10281 / Type F): cbiD (A7GBX9)
- Clostridium botulinum (strain Loch Maree / Type A3): cbiD (B1KY30)
- Clostridium botulinum (strain Okra / Type B1): cbiD (B1IHE5)
- Clostridium kluyveri (strain ATCC 8527 / DSM 555 / NBRC 12016 / NCIMB 10680 / K1): cbiD (A5N646)
- Clostridium kluyveri (strain NBRC 12016): cbiD (B9DZM2)
- Clostridium novyi (strain NT): cbiD (A0Q345)
- Clostridium perfringens (strain 13 / Type A): cbiD (Q8XL16)
- Clostridium perfringens (strain ATCC 13124 / DSM 756 / JCM 1290 / NCIMB 6125 / NCTC 8237 / Type A): cbiD (Q0TR61)
- Clostridium perfringens (strain SM101 / Type A): cbiD (Q0STJ5)
- Clostridium tetani (strain Massachusetts / E88): cbiD (Q897K1)
- Cyanothece sp. (strain PCC 7425 / ATCC 29141): cbiD (B8HS30)
- Dechloromonas aromatica (strain RCB): cbiD (Q47FE4)
- Desulfitobacterium hafniense (strain Y51): cbiD (Q24Q31)
- Desulfotalea psychrophila (strain LSv54 / DSM 12343): cbiD (Q6ARS6)
- Edwardsiella ictaluri (strain 93-146): cbiD (C5BFT8)
- Fusobacterium nucleatum subsp. nucleatum (strain ATCC 25586 / DSM 15643 / BCRC 10681 / CIP 101130 / JCM 8532 / KCTC 2640 / LMG 13131 / VPI 4355): cbiD (Q8REW8)
- Geobacillus kaustophilus (strain HTA426): cbiD (Q5KZ00)
- Geobacillus sp. (strain WCH70): cbiD (C5DAN8)
- Geobacillus thermodenitrificans (strain NG80-2): cbiD (A4IP00)
- Geobacter metallireducens (strain ATCC 53774 / DSM 7210 / GS-15): cbiD (Q39YF3)
- Geobacter sp. (strain M21): cbiD (C6E679)
- Geobacter sulfurreducens (strain ATCC 51573 / DSM 12127 / PCA): cbiD (P61985)
- Geotalea daltonii (strain DSM 22248 / JCM 15807 / FRC-32) (Geobacter daltonii): cbiD (B9M7V0)
- Gloeobacter violaceus (strain ATCC 29082 / PCC 7421): cbiD (Q7NK51)
- Hahella chejuensis (strain KCTC 2396): cbiD (Q2S8B2)
- Halorhodospira halophila (strain DSM 244 / SL1) (Ectothiorhodospira halophila (strain DSM 244 / SL1)): cbiD (A1WYD1)
- Klebsiella pneumoniae subsp. pneumoniae (strain ATCC 700721 / MGH 78578): cbiD (A6TDC4)
- Klebsiella variicola (strain 342) (Klebsiella pneumoniae): cbiD (B5XUU2)
- Leptospira borgpetersenii serovar Hardjo-bovis (strain JB197): cbiD (Q04NF4)
- Leptospira borgpetersenii serovar Hardjo-bovis (strain L550): cbiD (Q04WN5)
- Leptospira interrogans serogroup Icterohaemorrhagiae serovar Lai (strain 56601): cbiD (Q8EXP6)
- Leptospira interrogans serogroup Icterohaemorrhagiae serovar copenhageni (strain Fiocruz L1-130): cbiD (P61986)
- Listeria innocua serovar 6a (strain ATCC BAA-680 / CLIP 11262): cbiD (Q92CL4)
- Listeria monocytogenes serotype 4a (strain HCC23): cbiD (B8DC39)
- Listeria monocytogenes serotype 4b (strain CLIP80459): cbiD (C1L299)
- Listeria monocytogenes serotype 4b (strain F2365): cbiD (Q720N5)
- Listeria monocytogenes serovar 1/2a (strain ATCC BAA-679 / EGD-e): cbiD (Q8Y7S7)
- Listeria welshimeri serovar 6b (strain ATCC 35897 / DSM 20650 / CCUG 15529 / CIP 8149 / NCTC 11857 / SLCC 5334 / V8): cbiD (A0AHT7)
- Marinomonas sp. (strain MWYL1): cbiD (A6W0Q2)
- Methanobrevibacter smithii (strain ATCC 35061 / DSM 861 / OCM 144 / PS): cbiD (A5ULG4)
- Methanocaldococcus jannaschii (strain ATCC 43067 / DSM 2661 / JAL-1 / JCM 10045 / NBRC 100440) (Methanococcus jannaschii): cbiD (Q60342)
- Methanococcoides burtonii (strain DSM 6242 / NBRC 107633 / OCM 468 / ACE-M): cbiD (Q12VD1)
- Methanococcus aeolicus (strain ATCC BAA-1280 / DSM 17508 / OCM 812 / Nankai-3): cbiD (A6UT10)
- Methanococcus maripaludis (strain C5 / ATCC BAA-1333): cbiD (A4FWX4)
- Methanococcus maripaludis (strain C6 / ATCC BAA-1332): cbiD (A9AAB0)
- Methanococcus maripaludis (strain C7 / ATCC BAA-1331): cbiD (A6VGE3)
- Methanococcus maripaludis (strain DSM 14266 / JCM 13030 / NBRC 101832 / S2 / LL): cbiD (P61988)
- Methanococcus vannielii (strain ATCC 35089 / DSM 1224 / JCM 13029 / OCM 148 / SB): cbiD (A6UPK3)
- Methanoculleus marisnigri (strain ATCC 35101 / DSM 1498 / JR1): cbiD (A3CSU7)
- Methanopyrus kandleri (strain AV19 / DSM 6324 / JCM 9639 / NBRC 100938): cbiD (Q8TYG5)
- Methanoregula boonei (strain DSM 21154 / JCM 14090 / 6A8): cbiD (A7I7N1)
- Methanosarcina acetivorans (strain ATCC 35395 / DSM 2834 / JCM 12185 / C2A): cbiD (Q8TTB6)
- Methanosarcina barkeri (strain Fusaro / DSM 804): cbiD (Q46CE4)
- Methanosarcina mazei (strain ATCC BAA-159 / DSM 3647 / Goe1 / Go1 / JCM 11833 / OCM 88) (Methanosarcina frisia): cbiD (Q8PWA9)
- Methanosphaera stadtmanae (strain ATCC 43021 / DSM 3091 / JCM 11832 / MCB-3): cbiD (Q2NHX5)
- Methanospirillum hungatei JF-1 (strain ATCC 27890 / DSM 864 / NBRC 100397 / JF-1): cbiD (Q2FRR2)
- Methanothermobacter thermautotrophicus (strain ATCC 29096 / DSM 1053 / JCM 10044 / NBRC 100330 / Delta H) (Methanobacterium thermoautotrophicum): cbiD (O26899)
- Methylococcus capsulatus (strain ATCC 33009 / NCIMB 11132 / Bath): cbiD (Q605I7)
- Methylorubrum extorquens (strain CM4 / NCIMB 13688) (Methylobacterium extorquens): cbiD (Q9X7G7)
- Moorella thermoacetica (strain ATCC 39073 / JCM 9320): cbiD (Q2RJI7)
- Nitratidesulfovibrio vulgaris (strain ATCC 29579 / DSM 644 / CCUG 34227 / NCIMB 8303 / VKM B-1760 / Hildenborough) (Desulfovibrio vulgaris): cbiD (P61984)
- Nostoc sp. (strain PCC 7120 / SAG 25.82 / UTEX 2576): cbiD (Q8YT79)
- Paraburkholderia phymatum (strain DSM 17167 / CIP 108236 / LMG 21445 / STM815) (Burkholderia phymatum): cbiD (B2JRI2)
- Paraburkholderia phytofirmans (strain DSM 17436 / LMG 22146 / PsJN) (Burkholderia phytofirmans): cbiD (B2TBS5)
- Paraburkholderia xenovorans (strain LB400): cbiD (Q13MI0)
- Paracidovorax citrulli (strain AAC00-1) (Acidovorax citrulli): cbiD (A1TI97)
- Paramagnetospirillum magneticum (strain ATCC 700264 / AMB-1) (Magnetospirillum magneticum): cbiD (Q2W3X9)
- Parasynechococcus marenigrum (strain WH8102): cbiD (Q7UA54)
- Pelobacter propionicus (strain DSM 2379 / NBRC 103807 / OttBd1): cbiD (A1ANJ7)
- Photorhabdus laumondii subsp. laumondii (strain DSM 15139 / CIP 105565 / TT01) (Photorhabdus luminescens subsp. laumondii): cbiD (Q7N2S8)
- Picrophilus torridus (strain ATCC 700027 / DSM 9790 / JCM 10055 / NBRC 100828 / KAW 2/3): cbiD (Q3V8B2)
- Polaromonas naphthalenivorans (strain CJ2): cbiD (A1VP90)
- Polaromonas sp. (strain JS666 / ATCC BAA-500): cbiD (Q129V0)
- Priestia megaterium (Bacillus megaterium): cbiD (O87693)
- Prochlorococcus marinus (strain MIT 9215): cbiD (A8G222)
- Prochlorococcus marinus (strain MIT 9303): cbiD (A2C5P1)
- Prochlorococcus marinus (strain MIT 9312): cbiD (Q31DE8)
- Prochlorococcus marinus (strain MIT 9313): cbiD (Q7V9B0)
- Prochlorococcus marinus (strain MIT 9515): cbiD (A2BTY3)
- Prochlorococcus marinus (strain NATL1A): cbiD (A2BZD8)
- Prochlorococcus marinus (strain NATL2A): cbiD (Q46I27)
- Prochlorococcus marinus (strain SARG / CCMP1375 / SS120): cbiD (Q7VEH6)
- Prochlorococcus marinus subsp. pastoris (strain CCMP1986 / NIES-2087 / MED4): cbiD (Q7V3N8)
- Prosthecochloris aestuarii (strain DSM 271 / SK 413): cbiD (B4S8C4)
- Pseudomonas aeruginosa (strain ATCC 15692 / DSM 22644 / CIP 104116 / JCM 14847 / LMG 12228 / 1C / PRS 101 / PAO1): cbiD (Q9HZT9)
- Pseudomonas aeruginosa (strain LESB58): cbiD (B7V6W0)
- Pseudomonas aeruginosa (strain UCBPP-PA14): cbiD (Q02P70)
- Pseudomonas entomophila (strain DSM 28517 / CCUG 61470 / CECT 7985 / L48): cbiD (Q1I4B1)
- Pseudomonas fluorescens (strain ATCC BAA-477 / NRRL B-23932 / Pf-5): cbiD (Q4KIY6)
- Pseudomonas fluorescens (strain Pf0-1): cbiD (Q3KIR0)
- Pseudomonas paraeruginosa (strain DSM 24068 / PA7) (Pseudomonas aeruginosa (strain PA7)): cbiD (A6V3I3)
- Pseudomonas putida (strain ATCC 47054 / DSM 6125 / CFBP 8728 / NCIMB 11950 / KT2440): cbiD (Q88DJ4)
- Pseudomonas putida (strain ATCC 700007 / DSM 6899 / JCM 31910 / BCRC 17059 / LMG 24140 / F1): cbiD (A5W9L9)
- Pseudomonas putida (strain GB-1): cbiD (B0KK08)
- Pseudomonas putida (strain W619): cbiD (B1J5X5)
- Pseudomonas savastanoi pv. phaseolicola (strain 1448A / Race 6) (Pseudomonas syringae pv. phaseolicola (strain 1448A / Race 6)): cbiD (Q48DG3)
- Pseudomonas syringae pv. syringae (strain B728a): cbiD (Q4ZN23)
- Pseudomonas syringae pv. tomato (strain ATCC BAA-871 / DC3000): cbiD (Q87VQ6)
- Pyrobaculum aerophilum (strain ATCC 51768 / DSM 7523 / JCM 9630 / CIP 104966 / NBRC 100827 / IM2): cbiD (Q8ZZB0)
- Ralstonia nicotianae (strain ATCC BAA-1114 / GMI1000) (Ralstonia solanacearum): cbiD (Q8XS59)
- Rhodospirillum rubrum (strain ATCC 11170 / ATH 1.1.1 / DSM 467 / LMG 4362 / NCIMB 8255 / S1): cbiD (Q8GDE1)
- Rubrobacter xylanophilus (strain DSM 9941 / JCM 11954 / NBRC 16129 / PRD-1): cbiD (Q1AYB7)
- Ruminiclostridium cellulolyticum (strain ATCC 35319 / DSM 5812 / JCM 6584 / H10) (Clostridium cellulolyticum): cbiD (B8I0Q1)
- Saccharolobus islandicus (strain L.S.2.15 / Lassen #1) (Sulfolobus islandicus): cbiD (C3MJI6)
- Saccharolobus islandicus (strain M.14.25 / Kamchatka #1) (Sulfolobus islandicus): cbiD (C3MTW9)
- Saccharolobus islandicus (strain M.16.27) (Sulfolobus islandicus): cbiD (C3N0H9)
- Saccharolobus islandicus (strain M.16.4 / Kamchatka #3) (Sulfolobus islandicus): cbiD (C4KJM9)
- Saccharolobus islandicus (strain Y.G.57.14 / Yellowstone #1) (Sulfolobus islandicus): cbiD (C3N8G7)
- Saccharolobus islandicus (strain Y.N.15.51 / Yellowstone #2) (Sulfolobus islandicus): cbiD (C3NJQ6)
- Saccharolobus solfataricus (strain ATCC 35092 / DSM 1617 / JCM 11322 / P2) (Sulfolobus solfataricus): cbiD (Q97WC6)
- Salinispora arenicola (strain CNS-205): cbiD (A8M4X3)
- Salinispora tropica (strain ATCC BAA-916 / DSM 44818 / JCM 13857 / NBRC 105044 / CNB-440): cbiD (A4X7W7)
- Salmonella agona (strain SL483): cbiD (B5EWZ8)
- Salmonella arizonae (strain ATCC BAA-731 / CDC346-86 / RSK2980): cbiD (A9MLR2)
- Salmonella choleraesuis (strain SC-B67): cbiD (Q57MW5)
- Salmonella dublin (strain CT_02021853): cbiD (B5FM00)
- Salmonella enteritidis PT4 (strain P125109): cbiD (B5QYY9)
- Salmonella heidelberg (strain SL476): cbiD (B4T8Y4)
- Salmonella newport (strain SL254): cbiD (B4SX00)
- Salmonella paratyphi A (strain AKU_12601): cbiD (B5BG44)
- Salmonella paratyphi A (strain ATCC 9150 / SARB42): cbiD (Q5PDT5)
- Salmonella paratyphi B (strain ATCC BAA-1250 / SPB7): cbiD (A9MT88)
- Salmonella paratyphi C (strain RKS4594): cbiD (C0Q1P4)
- Salmonella schwarzengrund (strain CVM19633): cbiD (B4TZR1)
- Salmonella typhi: cbiD (Q8Z5M8)
- Salmonella typhimurium (strain LT2 / SGSC1412 / ATCC 700720): cbiD (Q05628)
- Sulfolobus acidocaldarius (strain ATCC 33909 / DSM 639 / JCM 8929 / NBRC 15157 / NCIMB 11770): cbiD (Q4JBL6)
- Sulfurisphaera tokodaii (strain DSM 16993 / JCM 10545 / NBRC 100140 / 7) (Sulfolobus tokodaii): cbiD (Q96ZL3)
- Synechococcus elongatus (strain ATCC 33912 / PCC 7942 / FACHB-805) (Anacystis nidulans R2): cbiD (Q31RU7)
- Synechococcus sp. (strain ATCC 27144 / PCC 6301 / SAUG 1402/1) (Anacystis nidulans): cbiD (Q5N2F9)
- Synechococcus sp. (strain CC9605): cbiD (Q3ANK8)
- Synechococcus sp. (strain CC9902): cbiD (Q3B0W2)
- Synechococcus sp. (strain JA-2-3B'a(2-13)) (Cyanobacteria bacterium Yellowstone B-Prime): cbiD (Q2JI70)
- Synechocystis sp. (strain ATCC 27184 / PCC 6803 / Kazusa): cbiD (P73423)
- Syntrophotalea carbinolica (strain DSM 2380 / NBRC 103641 / GraBd1) (Pelobacter carbinolicus): cbiD (Q3A7A9)
- Thermoanaerobacter sp. (strain X514): cbiD (B0K2K5)
- Thermoplasma acidophilum (strain ATCC 25905 / DSM 1728 / JCM 9062 / NBRC 15155 / AMRC-C165): cbiD (Q9HKE5)
- Thermoplasma volcanium (strain ATCC 51530 / DSM 4299 / JCM 9571 / NBRC 15438 / GSS1): cbiD (Q97A63)
- Thermosipho africanus (strain TCF52B): cbiD (B7IHG0)
- Thermosynechococcus vestitus (strain NIES-2133 / IAM M-273 / BP-1): cbiD (Q8DKT8)
- Thermus thermophilus (strain ATCC BAA-163 / DSM 7039 / HB27): cbiD (P61989)
- Tolumonas auensis (strain DSM 9187 / NBRC 110442 / TA 4): cbiD (C4LFC1)
- Treponema denticola (strain ATCC 35405 / DSM 14222 / CIP 103919 / JCM 8153 / KCTC 15104): cbiD (P61987)
- Trichormus variabilis (strain ATCC 29413 / PCC 7937) (Anabaena variabilis): cbiD (Q3MEA9)
- Variovorax paradoxus (strain S110): cbiD (C5CPF1)
